Fabp1, Scp2 mouse PMID:29763591
Organism: Mus musculus
Type: Gene Ontology causal activity model
Gene products: Fabp1, Scp2

Activities:
1. activity of Fabp1 [PMID 29763591]
   is causally upstream of or within response to food [PMID 29763591]
2. activity of Fabp1 [PMID 29763591]
   is causally upstream of or within step 3 (arachidonate metabolic process) [PMID 29763591]
3. arachidonate metabolic process
   occurs in: liver [PMID 29763591]
4. activity of Fabp1 [PMID 29763591]
   is causally upstream of or within endocannabinoid signaling pathway [PMID 29763591]
5. activity of Fabp1 [PMID 29763591]
   is causally upstream of or within arachidonate metabolic process [PMID 29763591]
6. activity of Scp2 [PMID 29763591]
   is causally upstream of or within arachidonate metabolic process [PMID 29763591]
7. activity of Fabp1 [PMID 29763591]
   is causally upstream of or within glycerol metabolic process [PMID 29763591]
8. activity of Scp2 [PMID 29763591]
   is causally upstream of or within glycerol metabolic process [PMID 29763591]
9. activity of Fabp1 [PMID 29763591]
   is causally upstream of or within step 10 (endocannabinoid signaling pathway) [PMID 29763591]
10. endocannabinoid signaling pathway
   occurs in: liver [PMID 29763591]
11. activity of Scp2 [PMID 29763591]
   is causally upstream of or within step 12 (endocannabinoid signaling pathway) [PMID 29763591]
12. endocannabinoid signaling pathway
   occurs in: liver [PMID 29763591]